Pathway figure: FSP1/CoQ10/BH4/GCH1 System mechanism
Paper: Endothelial ferroptosis: a novel mechanism and therapeutic target in diabetic microvascular complications. Zhongyin Xie, et al. Mol Med. 2026;32(NA). PMC13088494, F5
Text mining of the figure suggests these Homo sapiens genes: DECR1, DHFR, S100A4, ATL1, AIFM2, GCH1, PUM3, MTG1

Caption: FSP1/CoQ10/BH4/GCH1 System mechanism. Lipid ROS: Toxic reactive oxygen species produced by the oxidation of polyunsaturated fatty acids that directly damage cell membranes and trigger ferroptosis. The mevalonate pathway, a cholesterol synthesis pathway, regulates CoQ10 production; CoQ10 deficiency leads to lipid ROS accumulation, inducing ferroptosis. DHFR (dihydrofolate reductase): maintains the BH2 → BH4 cycle and protects cellular antioxidant capacity. GCH1 pathway: BH4 is synthesized from GTP via GCH1 enzyme, enhancing antioxidant capacity. Created with BioRender.com
